Reaction: UDP + H(+) + beta-D-Glucosylpoly(ribitol phosphate) = UDP-alpha-D-glucose + Poly(ribitol phosphate)
Mass and charge balanced.
Compounds:
- UDP (MNXM1102128; chebi:58223), C9H11N2O12P2, charge -3, SMILES O=C1C=CN([C@@H]2O[C@H](COP(=O)([O-])OP(=O)([O-])[O-])[C@@H](O)[C@H]2O)C(=O)N1
- H(+) (MNXM1; mnx:PROTON), H, charge 1, SMILES [H+]
- beta-D-Glucosylpoly(ribitol phosphate) (MNXM741518; keggC:C04429), C11H21O12P*2, charge 0, SMILES [*]C[C@H](O)[C@H](O)[C@@H](COP(=O)(O)O[*])O[C@@H]1O[C@H](CO)[C@@H](O)[C@H](O)[C@H]1O
- UDP-alpha-D-glucose (MNXM1364019; chebi:58885), C15H22N2O17P2, charge -2, SMILES O=C1C=CN([C@@H]2O[C@H](COP(=O)([O-])OP(=O)([O-])O[C@H]3O[C@H](CO)[C@@H](O)[C@H](O)[C@H]3O)[C@@H](O)[C@H]2O)C(=O)N1
- Poly(ribitol phosphate) (MNXM740141; keggC:C00653), C5H11O7P*2, charge 0, SMILES [*]C[C@H](O)[C@H](O)[C@H](O)COP(=O)(O)O[*]

The same reaction in each source database:
- KEGG: UDP-glucose + Poly(ribitol phosphate) <=> UDP + beta-D-Glucosylpoly(ribitol phosphate)

Names: UDPglucose:poly(ribitol-phosphate) beta-D-glucosyltransferase; poly(ribitol-phosphate) beta-glucosyltransferase
EC numbers: 2.4.1.53 (poly(ribitol-phosphate) beta-glucosyltransferase)
Source identifiers: KEGG R02716
MetaNetX MNXR152326
